EC 3.4.22.45: helper-component proteinase

Other names: HC-Pro
Class: Hydrolases (EC 3.-.-.-) > Acting on peptide bonds (peptidases) (EC 3.4.-.-) > Cysteine endopeptidases (EC 3.4.22.-)
Reaction catalysed:
- Hydrolyzes a Gly-|-Gly bond at its own C-terminus, commonly in the sequence -Tyr-Xaa-Val-Gly-|-Gly, in the processing of the potyviral polyprotein
Comments:
- Known from many potyviruses.
- The helper component-proteinase of the tobacco etch virus is a multifunctional protein with several known activities.
- The N-terminal region is required for aphid transmission and efficient genome amplification, the central region is required for long-distance movement in plants, and the C-terminal domain has cysteine endopeptidase activity.
- Belongs to peptidase family C6.
Cofactors recorded on its proteins: Fe(2+) (1)

Swiss-Prot proteins (62 in 38 organisms):
- Barley mild mosaic virus (strain ASL) (BaMMV): RNA2 (Q65329)
- Barley mild mosaic virus (strain Na1) (BaMMV): RNA2 (P89684)
- Barley mild mosaic virus (strain UK-F) (BaMMV): RNA2 (Q65657)
- Barley yellow mosaic virus (isolate China/Yancheng/1998) (BaYMV): Q9YJW2
- Barley yellow mosaic virus (isolate Germany) (BaYMV): RNA2 (Q01365)
- Barley yellow mosaic virus (strain Japanese II-1) (BaYMV): RNA2 (Q01207)
- Bean common mosaic necrosis virus (strain NL-3) (BCMNV) (Bean common mosaic virus serotype A (strain NL-3)): P0CJ94, Q65399
- Bean yellow mosaic virus: P0CJ95, P17765
- Beet mosaic virus (BtMV): P0CJ96, Q6XW15
- Blackberry virus Y (isolate Blackberry plant/USA:Arkansas/C3ARK/2005) (BVY): A0AUJ5
- Brome streak virus (strain 11-Cal) (BStV) (Brome streak mosaic rymovirus): Q65730
- Lettuce mosaic virus (strain 0 / isolate French) (LMV): P0CJ97, P31999
- Lettuce mosaic virus (strain E) (LMV): P0CW79, P89876
- Papaya ringspot virus (strain P / mutant HA): P0CJ98, Q01901
- Pea seed-borne mosaic virus (strain DPD1): P0CJ99, P29152
- Peanut mottle virus (strain M): P0CK00, O56075
- Pepper mottle virus (isolate California) (PeMV) (PepMoV C): P0CK01, Q01500
- Plum pox potyvirus (isolate NAT) (PPV): P0CK02, P17766
- Plum pox potyvirus (strain D) (PPV): P0CK03, P13529
- Plum pox potyvirus (strain Rankovic) (PPV): P17767
- Plum pox potyvirus (strain SK 68) (PPV): P0CK04, Q84934
- Potato virus A (PVA): P0CK05, Q85197
- Potato virus Y (strain C) (PVY) (Potato virus C): P22601
- Potato virus Y (strain Hungarian) (PVY): P0CK06, Q02963
- Potato virus Y (strain N) (PVY): P0CJ93, P18247
- Potato virus Y (strain O) (PVY): P22602
- Ryegrass mosaic virus (isolate Denmark/Danish) (RGMV): O11436
- Soybean mosaic virus (strain G2) (SMV): P0CK07, Q90069
- Soybean mosaic virus (strain N) (SMV): P0CK08, P21231
- Sweet potato mild mottle virus (isolate Salazar) (SPMMV): P89201
- Tobacco etch virus (TEV): P0CK09, P04517
- Tobacco vein mottling virus (TVMV): P0CK10, P09814
- Triticum mosaic virus (isolate Triticum aestivum/United States/U06-123/2006) (TriMV): A4KZ49
- Turnip mosaic virus (strain Japanese) (TuMV): P0CK11, P89509
- Turnip mosaic virus (strain Quebec) (TuMV): P0CK12, Q02597
- Zucchini yellow mosaic virus (strain California) (ZYMV): P0CK13, P18479
- Zucchini yellow mosaic virus (strain Reunion Island) (ZYMV): P0CK14, Q89330
- Zucchini yellow mosaic virus (strain Singapore) (ZYMV): P0CK15, O36979
